Source: MetaCyc pathway diagram

Processes:
1. oleanolate + UDP-α-D-glucuronate => oleanolate 3 β-D-glucuronoside + H+ + UDP
   catalysed by: oleanolate UDP-glucuronosyltransferase (needs or is activated by L-dithiothreitol, UTP, 2-mercaptoethanol, ATP, Triton X-100) (inhibited by UDP)
2. oleanolate 3 β-D-glucuronoside + UDP-α-D-galactose => oleanolate 3-beta-D-glucuronoside-(3,1)-galactoside + UDP + H+
3. oleanolate 3-beta-D-glucuronoside-(3,1)-galactoside + UDP-α-D-glucose => oleanolate-3-beta-D-glucuronoside-(3,1)-galactoside-(4,1)-glucoside + H+ + UDP
4. oleanolate-3-beta-D-glucuronoside-(3,1)-galactoside-(4,1)-glucoside + UDP-α-D-glucose => oleanolate-3-beta-D-glucuronoside-(3,1)-galactoside-(4,1)-glucoside-28-glucoside + UDP
5. UDP-α-D-glucose + oleanolate 3-beta-D-glucuronoside-(3,1)-galactoside => UDP + oleanolate 3-beta-D-glucuronoside-(3,1)-galactoside-28-glucoside
6. UDP-α-D-glucose + oleanolate 3 β-D-glucuronoside => oleanolate 3-β-D-glucuronoside-28-glucoside + UDP
7. UDP-α-D-galactose + oleanolate 3-β-D-glucuronoside-28-glucoside => UDP + H+ + oleanolate 3-beta-D-glucuronoside-(3,1)-galactoside-28-glucoside
8. oleanolate 3-beta-D-glucuronoside-(3,1)-galactoside-28-glucoside + UDP-α-D-glucose => oleanolate-3-beta-D-glucuronoside-(3,1)-galactoside-(4,1)-glucoside-28-glucoside + H+ + UDP

The pathway described above is: saponin biosynthesis II

Identifier: PWY-5756
